EC 1.14.12.10: benzoate 1,2-dioxygenase

Other names: benzoate hydroxylase; benzoic hydroxylase
Class: Oxidoreductases (EC 1.-.-.-) > Acting on paired donors, with incorporation or reduction of molecular oxygen. The oxygen incorporated need not be derived from O2 (EC 1.14.-.-) > With NADH or NADPH as one donor, and incorporation of two atoms of oxygen into one donor (EC 1.14.12.-)
Reaction catalysed:
- benzoate + NADH + O2 + H(+) = (1R,6S)-1,6-dihydroxycyclohexa-2,4-diene-1-carboxylate + NAD(+)
Rhea reactions: benzoate + NADH + O2 + H(+) = (1R,6S)-1,6-dihydroxycyclohexa-2,4-diene-1-carboxylate + NAD(+) (RHEA:12633)
Comments:
- A system, containing a reductase which is an iron-sulfur flavoprotein (FAD), and an iron-sulfur oxygenase.
- Formerly EC 1.13.99.2.
Cofactors recorded on its proteins: [2Fe-2S] cluster (1), Fe cation (1)
Pathways recorded on its proteins:
- Aromatic compound metabolism; benzoate degradation via hydroxylation; catechol from benzoate (2)

Swiss-Prot proteins (2 in 1 organisms):
- Acinetobacter baylyi (strain ATCC 33305 / BD413 / ADP1): benA (P07769), benB (P07770)
